Caption: A simplified scheme that illustrates some of the main points of this review. Two main pathways link DNA binding, topoisomerase II action and drug-induced tumour cell death. In the first, which occurs broadly through most phases of the cell division cycle, inhibition of the religation step during strand passing leads to DNA double-strand breaks. In the second pathway, inhibition of DNA strand passing during anaphase interferes with the proper segregation of chromatids following mitosis. Both processes can activate the p53 pathway, leading to cycle arrest mainly in G1 phase for the first process and tetraploid G1 phase for the second. Both processes can lead to cell death and the activation of immune responses, including the stimulation of interferon genes (STING), induction of cytokines, induction of T-cell-mediated responses and cytotoxicity.
Paper: DNA-Binding Anticancer Drugs: One Target, Two Actions. Bruce C. Baguley, et al. Molecules. 2021 Feb;26(3):552. PMC7866126, F2
Pathway figure: Simplified scheme that illustrates some of the main points of this review
